Pathway figure: LINC01094 promotes pancreatic cancer progression by sponging miR-577 to regulate LIN28B expression and the PI3K/AKT pathway
Paper: LINC01094 promotes pancreatic cancer progression by sponging miR-577 to regulate LIN28B expression and the PI3K/AKT pathway. Chen Luo, et al. Mol Ther Nucleic Acids. 2021 Dec 3;26:523-535. PMC8479296, GA1
Text mining of the figure suggests these Homo sapiens genes: AGO2, LINC01094, MIR577, AKT1, AKT2, AKT3, PIK3CA, PIK3CB, PIK3CD, PIK3CG, PIK3R3, PIK3R4, PIK3R5, PIK3R6, PIK3R1, PIK3R2, LIN28B

Caption: Figure
